1,2-dihydrosantonin:NADP+ 1,2-oxidoreductase
KEGG reaction R03883

[Equation]
1,2-Dihydrosantonin + NADP+ <=> alpha-Santonin + NADPH + H+

[Compounds]
NADPH (C00005, C21H30N7O17P3)
NADP+ (C00006, C21H29N7O17P3)
H+ (C00080, H)
alpha-Santonin (C02206, C15H18O3)
1,2-Dihydrosantonin (C02771, C15H20O3)

[Substrate-product pairs]
NADPH / NADP+ (RC00001)
alpha-Santonin / 1,2-Dihydrosantonin (RC00991)

[Enzymes]
alpha-santonin 1,2-reductase (EC 1.3.1.47)

[Comment]
NAD+ (see R03882)

[Cross-references]
RHEA: 23619
